Alternate Carbon Metabolism in Escherichia coli IAI1
Subsystem of iECIAI1_1343, a genome-scale metabolic model of Escherichia coli IAI1. It holds 195 reactions and 172 genes.
The model file names no subsystems; reactions are grouped by the subsystem or pathway that their identifiers have in BiGG, VMH, KEGG or MetaCyc, so a group may be only a fragment of its pathway.

reaction | equation | compartment | EC | gene rule | PMID
N-Acetylneuraminate lyase | N-Acetylneuraminate → N-Acetyl-D-mannosamine + Pyruvate | cytosol | 4.1.3.3 | nanA [ECIAI1_3367] | -
N-acetyl-D-mannosamine kinase | N-Acetyl-D-mannosamine + ATP C10H12N5O13P3 → N-Acetyl-D-mannosamine 6-phosphate + ADP C10H12N5O10P2 + H+ | cytosol | 2.7.1.60 | nanK [ECIAI1_3364] | -
N-acetylmannosamine 6-phosphate epimerase | N-Acetyl-D-mannosamine 6-phosphate ⇌ N-Acetyl-D-glucosamine 6-phosphate | cytosol | 5.1.3.9 | nanE [ECIAI1_3365] | -
N-acetylglucosamine-6-phosphate deacetylase | N-Acetyl-D-glucosamine 6-phosphate + H2O → Acetate + D-Glucosamine 6-phosphate | cytosol | 3.5.1.25 | nagA [ECIAI1_0655] | -
Glucosamine-6-phosphate deaminase | D-Glucosamine 6-phosphate + H2O → D-Fructose 6-phosphate + Ammonium | cytosol | 3.5.99.6 | nagB [ECIAI1_0656] | -
Mannitol-1-phosphate 5-dehydrogenase | D-Mannitol 1-phosphate + NAD+ ⇌ D-Fructose 6-phosphate + H+ + NADH | cytosol | 1.1.1.17 | mtlD [ECIAI1_3770] | -
Mannose-6-phosphate isomerase | D-Mannose 6-phosphate ⇌ D-Fructose 6-phosphate | cytosol | 5.3.1.8 | manA [ECIAI1_1664] | -
D-fructose 6-phosphate phosphatase | D-Fructose 6-phosphate + H2O → D-Fructose + Phosphate | cytosol | - | ybiV [ECIAI1_0861] | -
Hexokinase (D-fructose:ATP) | ATP C10H12N5O13P3 + D-Fructose → ADP C10H12N5O10P2 + D-Fructose 6-phosphate + H+ | cytosol | 2.7.1.1, 2.7.1.4 | mak [ECIAI1_0394] | -
Sorbitol-6-phosphate dehydrogenase | NAD+ + D-Sorbitol 6-phosphate ⇌ D-Fructose 6-phosphate + H+ + NADH | cytosol | 1.1.1.140 | srlD [ECIAI1_2797] | -
Xylose isomerase | D-Glucose ⇌ D-Fructose | cytosol | 5.3.1.5 | xylA [ECIAI1_3730] | -
2-dehydro-3-deoxy-6-phosphogalactonate aldolase | 2-Dehydro-3-deoxy-D-galactonate 6-phosphate ⇌ Glyceraldehyde 3-phosphate + Pyruvate | cytosol | 4.1.2.21, 4.1.2.55 | dgoA [ECIAI1_3871] | -
Tagatose-bisphosphate aldolase | D-Tagatose 1,6-biphosphate ⇌ Dihydroxyacetone phosphate + Glyceraldehyde 3-phosphate | cytosol | 4.1.2.40 | (kbaZ [ECIAI1_3280] and kbaY [ECIAI1_3287]) or (gatZ [ECIAI1_2169] and gatY [ECIAI1_2170]) | -
Glycerol-3-phosphate dehydrogenase (NADP) | Glycerol 3-phosphate + NADP+ ⇌ Dihydroxyacetone phosphate + H+ + NADPH | cytosol | 1.1.1.94 | gpsA [ECIAI1_3781] | -
L-fuculose 1-phosphate aldolase | L-Fuculose 1-phosphate ⇌ Dihydroxyacetone phosphate + L-Lactaldehyde | cytosol | 4.1.2.17 | ygbL [ECIAI1_2833] or fucA [ECIAI1_2910] | -
Rhamnulose-1-phosphate aldolase | L-Rhamnulose 1-phosphate ⇌ Dihydroxyacetone phosphate + L-Lactaldehyde | cytosol | 4.1.2.19 | rhaD [ECIAI1_4107] | -
Lactaldehyde dehydrogenase | H2O + L-Lactaldehyde + NAD+ → 2 H+ + L-Lactate + NADH | cytosol | 1.2.1.22 | aldA [ECIAI1_1410] | -
Lacaldehyde reductase (S-propane-1,2-diol forming) | H+ + L-Lactaldehyde + NADH ⇌ (S)-Propane-1,2-diol + NAD+ | cytosol | 1.1.1.77 | fucO [ECIAI1_2909] | -
Methylisocitrate lyase | Methylisocitrate ⇌ Pyruvate + Succinate | cytosol | 4.1.3.30 | prpB [ECIAI1_0333] | -
Propanoyl-CoA: succinate CoA-transferase | Propanoyl-CoA + Succinate → Propionate (n-C3:0) + Succinyl-CoA | cytosol | 2.8.3.1 | ygfH [ECIAI1_3040] | -
Acetate-CoA ligase (ADP-forming) | ATP C10H12N5O13P3 + CoA + Propionate (n-C3:0) → ADP C10H12N5O10P2 + Phosphate + Propanoyl-CoA | cytosol | 6.2.1.13 | acs [ECIAI1_4302] | -
2-methylcitrate synthase | H2O + Oxaloacetate + Propanoyl-CoA → 2-Methylcitrate + CoA + H+ | cytosol | 2.3.3.5 | prpC [ECIAI1_0334] | -
2-methylcitrate dehydratase | 2-Methylcitrate → Cis-2-Methylaconitate + H2O | cytosol | 4.2.1.79 | prpD [ECIAI1_0335] | -
2-methylisocitrate dehydratase | Cis-2-Methylaconitate + H2O ⇌ Methylisocitrate | cytosol | 4.2.1.99 | acnB [ECIAI1_0116] | -
Phosphate acetyltransferase | Phosphate + Propanoyl-CoA → CoA + Propanoyl phosphate | cytosol | 2.3.1.8, 2.3.1.222 | pta [ECIAI1_2372] | -
Propionate kinase | ADP C10H12N5O10P2 + Propanoyl phosphate ⇌ ATP C10H12N5O13P3 + Propionate (n-C3:0) | cytosol | 2.7.2.15 | tdcD [ECIAI1_3264] | -
Methylmalonyl-CoA mutase | Succinyl-CoA → (S)-Methylmalonyl-CoA | cytosol | - | yliK [ECIAI1_3037] | -
Methylmalonyl-CoA decarboxylase | H+ + (S)-Methylmalonyl-CoA → CO2 + Propanoyl-CoA | cytosol | 4.1.1.9, 4.1.1.41 | ygfG [ECIAI1_3039] | -
Methylmalonyl-CoA mutase | Succinyl-CoA → (R)-Methylmalonyl-CoA | cytosol | 5.4.99.2 | yliK [ECIAI1_3037] | -
Beta-fructofuranosidase | H2O + Sucrose 6-phosphate → D-Fructose + D-Glucose 6-phosphate | cytosol | 3.2.1.26 | cscA [ECIAI1_2428] | -
Phosphoglucomutase | D-Glucose 1-phosphate ⇌ D-Glucose 6-phosphate | cytosol | 5.4.2.2, 5.4.2.8, 5.4.2.5 | yqaB [ECIAI1_2785] or pgm [ECIAI1_0667] | -
Alpha,alpha-trehalose-phosphate synthase (UDP-forming) | D-Glucose 6-phosphate + UDPglucose → H+ + Alpha,alpha'-Trehalose 6-phosphate + UDP C9H11N2O12P2 | cytosol | 2.4.1.15 | otsA [ECIAI1_1981] | -
Trehalose-6-phosphate hydrolase | H2O + Alpha,alpha'-Trehalose 6-phosphate → D-Glucose 6-phosphate + D-Glucose | cytosol | 3.2.1.93, 3.2.1.122 | treC [ECIAI1_4471] | -
Fructoselysine phosphate deglycase | Fructoselysine Phosphate + H2O ⇌ D-Glucose 6-phosphate + L-Lysine | cytosol | - | frlB [ECIAI1_3510] | -
D-glucose O-acetyltransferase | Acetyl-CoA + D-Glucose ⇌ 6-Acetyl-D-glucose + CoA | cytosol | 2.3.1.79 | maa [ECIAI1_0462] | -
Trehalose-phosphatase | H2O + Alpha,alpha'-Trehalose 6-phosphate → Phosphate + Trehalose | cytosol | 3.1.3.12 | otsB [ECIAI1_1982] | -
Alpha,alpha-trehalase | H2O + Trehalose → 2 D-Glucose | cytosol | 3.2.1.28 | treF [ECIAI1_3669] | -
Fructose-1-phosphate kinase | ATP C10H12N5O13P3 + D-Fructose 1-phosphate → ADP C10H12N5O10P2 + D-Fructose 1,6-bisphosphate + H+ | cytosol | 2.7.1.56 | fruK [ECIAI1_2248] | -
Phosphoglycolate phosphatase | 2-Phosphoglycolate + H2O → Glycolate C2H3O3 + Phosphate | cytosol | 3.1.3.18 | gph [ECIAI1_3523] | -
Glycolate oxidase | Glycolate C2H3O3 + Ubiquinone-8 → Glyoxylate + Ubiquinol-8 | cytosol | - | glcD [ECIAI1_3121] and glcF [ECIAI1_3119] and glcE [ECIAI1_3120] | -
Glycolate oxidase | Glycolate C2H3O3 + Menaquinone 8 → Glyoxylate + Menaquinol 8 | cytosol | - | glcD [ECIAI1_3121] and glcF [ECIAI1_3119] and glcE [ECIAI1_3120] | -
Glycolate oxidase | 2-Demethylmenaquinone 8 + Glycolate C2H3O3 → 2-Demethylmenaquinol 8 + Glyoxylate | cytosol | - | glcD [ECIAI1_3121] and glcF [ECIAI1_3119] and glcE [ECIAI1_3120] | -
Phosphomannomutase | D-Mannose 1-phosphate ⇌ D-Mannose 6-phosphate | cytosol | 5.4.2.8 | cpsG [ECIAI1_2123] | -
Mannose 6-phosphate phosphatase | H2O + D-Mannose 6-phosphate → D-Mannose + Phosphate | cytosol | - | ybiV [ECIAI1_0861] | -
Hexokinase (D-mannose:ATP) | ATP C10H12N5O13P3 + D-Mannose → ADP C10H12N5O10P2 + H+ + D-Mannose 6-phosphate | cytosol | 2.7.1.1, 2.7.1.7 | - | -
Phosphopentomutase | Alpha-D-Ribose 1-phosphate ⇌ Alpha-D-Ribose 5-phosphate | cytosol | 5.4.2.7, 5.4.2.2 | yhfW [ECIAI1_3518] or deoB [ECIAI1_4606] | -
Ribose 5-phosphate phosphatase | H2O + Alpha-D-Ribose 5-phosphate → Phosphate + D-Ribose | cytosol | - | ybiV [ECIAI1_0861] | -
Ribokinase | ATP C10H12N5O13P3 + D-Ribose → ADP C10H12N5O10P2 + H+ + Alpha-D-Ribose 5-phosphate | cytosol | 2.7.1.15 | rbsK [ECIAI1_3936] | -
Phosphopentomutase 2 (deoxyribose) | 2-Deoxy-D-ribose 1-phosphate ⇌ 2-Deoxy-D-ribose 5-phosphate | cytosol | 5.4.2.7 | deoB [ECIAI1_4606] | -
Deoxyribose-phosphate aldolase | 2-Deoxy-D-ribose 5-phosphate → Acetaldehyde + Glyceraldehyde 3-phosphate | cytosol | 4.1.2.4 | deoC [ECIAI1_4604] | -
Aldehyde dehydrogenase (acetaldehyde, NAD) | Acetaldehyde + H2O + NAD+ → Acetate + 2 H+ + NADH | cytosol | 1.2.1.3, 1.2.1.5 | puuC [ECIAI1_1325] | -
Aldehyde dehydrogenase (acetaldehyde, NADP) | Acetaldehyde + H2O + NADP+ → Acetate + 2 H+ + NADPH | cytosol | 1.2.1.4, 1.2.1.-, 1.2.1.5 | aldB [ECIAI1_3756] | -
Sucrose hydrolyzing enzyme | H2O + Sucrose C12H22O11 → D-Fructose + D-Glucose | cytosol | 3.2.1.26, 3.2.1.10, 2.4.1.9, 2.4.1.10, 3.2.1.48, 3.2.1.20, 2.4.1.4 | cscA [ECIAI1_2428] | -
Taurine dioxygenase | 2-Oxoglutarate + O2 + Taurine C2H7NO3S → Aminoacetaldehyde + CO2 + H+ + Sulfite + Succinate | cytosol | 1.14.11.17 | tauD [ECIAI1_0367] | -
A-galactosidase (melibiose) | H2O + Melibiose C12H22O11 → D-Galactose + D-Glucose | cytosol | 3.2.1.22 | melA [ECIAI1_4349] | -
Galactokinase | ATP C10H12N5O13P3 + D-Galactose ⇌ ADP C10H12N5O10P2 + Alpha-D-Galactose 1-phosphate + H+ | cytosol | 2.7.1.6 | wcaK [ECIAI1_2120] or galK [ECIAI1_0725] | -
UDPglucose--hexose-1-phosphate uridylyltransferase | Alpha-D-Galactose 1-phosphate + UDPglucose ⇌ D-Glucose 1-phosphate + UDPgalactose | cytosol | 2.7.7.12 | galT [ECIAI1_0726] | -
Maltodextrin phosphorylase (maltopentaose) | Maltopentaose + Phosphate ⇌ D-Glucose 1-phosphate + Maltotetraose | cytosol | 2.4.1.1 | malP [ECIAI1_3561] | -
Maltodextrin phosphorylase (maltohexaose) | Maltohexaose + Phosphate ⇌ D-Glucose 1-phosphate + Maltopentaose | cytosol | 2.4.1.1 | malP [ECIAI1_3561] | -
Maltodextrin phosphorylase (maltoheptaose) | Maltoheptaose + Phosphate ⇌ D-Glucose 1-phosphate + Maltohexaose | cytosol | 2.4.1.1 | malP [ECIAI1_3561] | -
Amylomaltase (maltohexaose) | Maltose C12H22O11 + Maltohexaose → D-Glucose + Maltoheptaose | cytosol | 2.4.1.25 | malQ [ECIAI1_3560] | -
Maltodextrin glucosidase (maltoheptaose) | H2O + Maltoheptaose → D-Glucose + Maltohexaose | cytosol | 3.2.1.20 | malZ [ECIAI1_0403] | -
Maltodextrin glucosidase (maltohexaose) | H2O + Maltohexaose → D-Glucose + Maltopentaose | cytosol | 3.2.1.20 | malZ [ECIAI1_0403] | -
Amylomaltase (maltopentaose) | Maltose C12H22O11 + Maltopentaose → D-Glucose + Maltohexaose | cytosol | 2.4.1.25 | malQ [ECIAI1_3560] | -
Maltodextrin glucosidase (maltopentaose) | H2O + Maltopentaose → D-Glucose + Maltotetraose | cytosol | 3.2.1.20, 3.2.1.74 | malZ [ECIAI1_0403] | -
Amylomaltase (maltotetraose) | Maltose C12H22O11 + Maltotetraose → D-Glucose + Maltopentaose | cytosol | 2.4.1.25 | malQ [ECIAI1_3560] | -
Maltodextrin glucosidase (maltotetraose) | H2O + Maltotetraose → D-Glucose + Maltotriose C18H32O16 | cytosol | - | malZ [ECIAI1_0403] | -
Amylomaltase (maltotriose) | Maltose C12H22O11 + Maltotriose C18H32O16 → D-Glucose + Maltotetraose | cytosol | 2.4.1.25 | malQ [ECIAI1_3560] | -
Maltodextrin glucosidase (maltotriose) | H2O + Maltotriose C18H32O16 → D-Glucose + Maltose C12H22O11 | cytosol | 3.2.1.20 | malZ [ECIAI1_0403] | -
Maltose O-acetyltransferase | Acetyl-CoA + Maltose C12H22O11 ⇌ Acetyl-maltose + CoA | cytosol | 2.3.1.79 | maa [ECIAI1_0462] | -
UDPglucose 4-epimerase | UDPglucose ⇌ UDPgalactose | cytosol | 5.1.3.2 | galE [ECIAI1_0727] | -
Adenosine hydrolase | Adenosine + H2O → Adenine + D-Ribose | cytosol | 3.2.2.8, 3.2.2.7, 3.2.2.1 | rihC [ECIAI1_0031] | -
Alcohol dehydrogenase (glycerol) | D-Glyceraldehyde + H+ + NADH ⇌ Glycerol + NAD+ | cytosol | 1.1.1.72, 1.1.1.21 | frmA [ECIAI1_0357] | -
Glycerol kinase | ATP C10H12N5O13P3 + Glycerol → ADP C10H12N5O10P2 + Glycerol 3-phosphate + H+ | cytosol | 2.7.1.30 | glpK [ECIAI1_4131] | -
Glycerol-3-phosphatase | Glycerol 3-phosphate + H2O → Glycerol + Phosphate | cytosol | 3.1.3.2, 3.1.3.21 | ybiV [ECIAI1_0861] | -
Glycerol dehydrogenase | Glycerol + NAD+ → Dihydroxyacetone + H+ + NADH | cytosol | 1.1.1.6 | gldA [ECIAI1_4154] | -
Dihydroxyacetone phosphotransferase | Dihydroxyacetone + Phosphoenolpyruvate → Dihydroxyacetone phosphate + Pyruvate | cytosol | 2.7.1.121 | dhaK [ECIAI1_1219] and dhaL [ECIAI1_1218] and dhaH [ECIAI1_1217] and ptsH [ECIAI1_2473] and ptsI [ECIAI1_2474] | -
Aldehyde dehydrogenase (propanal, NADP) | H2O + NADP+ + Propanal → 2 H+ + NADPH + Propionate (n-C3:0) | cytosol | - | aldB [ECIAI1_3756] | -
Aldehyde dehydrogenase (butanal, NAD) | Butanal C4H8O + H2O + NAD+ → Butyrate (n-C4:0) + 2 H+ + NADH | cytosol | - | - | -
Allantoate amidohydrolase | Allantoate + 2 H2O + 2 H+ → CO2 + 2 Ammonium + (-)-Ureidoglycolate | cytosol | 3.5.3.9 | allC [ECIAI1_0518] | -
Ureidoglycolate dehydrogenase | NAD+ + (-)-Ureidoglycolate → H+ + NADH + Oxalureate | cytosol | 1.1.1.154, 1.1.1.350 | allD [ECIAI1_0519] | -
Arabinose-5-phosphate isomerase | D-Ribulose 5-phosphate ⇌ D-Arabinose 5-phosphate | cytosol | 5.3.1.13 | kdsD [ECIAI1_3345] or gutQ [ECIAI1_2800] | -
Altronate hydrolase | D-Altronate → 2-Dehydro-3-deoxy-D-gluconate + H2O | cytosol | 4.2.1.7 | uxaA [ECIAI1_3237] | -
2-dehydro-3-deoxygluconokinase | 2-Dehydro-3-deoxy-D-gluconate + ATP C10H12N5O13P3 → 2-Dehydro-3-deoxy-D-gluconate 6-phosphate + ADP C10H12N5O10P2 + H+ | cytosol | 2.7.1.45, 2.7.1.178 | kdgK [ECIAI1_3677] | -
L-ascorbate 6-phosphate lactonase | L-ascorbate-6-phosphate + H2O → 3-keto-L-gulonate-6-phosphate + H+ | cytosol | 3.1.1.- | ulaG [ECIAI1_4425] | -
3-keto-L-gulonate 6-phosphate decarboxylase | 3-keto-L-gulonate-6-phosphate + H+ → CO2 + L-Xylulose 5-phosphate | cytosol | 4.1.1.85 | ulaD [ECIAI1_4429] or sgbH [ECIAI1_3748] | -
L-xylulose 5-phosphate 3-epimerase | L-Xylulose 5-phosphate → L-Ribulose 5-phosphate | cytosol | 5.-.-.-, 5.1.3.22 | ulaE [ECIAI1_4430] | -
L-ribulose-phosphate 4-epimerase | L-Ribulose 5-phosphate ⇌ D-Xylulose 5-phosphate | cytosol | 5.1.3.4 | ulaF [ECIAI1_4431] or sgbE [ECIAI1_3750] or araD [ECIAI1_0061] | -
Alpha-amylase | 1,4-alpha-D-glucan → Maltohexaose | cytosol | - | amyA [ECIAI1_2013] | -
L-arabinose isomerase | L-Arabinose ⇌ L-Ribulose | cytosol | 5.3.1.4, 5.3.1.5 | araA [ECIAI1_0062] | -
L-ribulokinase (L-ribulose) | ATP C10H12N5O13P3 + L-Ribulose → ADP C10H12N5O10P2 + H+ + L-Ribulose 5-phosphate | cytosol | 2.7.1.16 | araB [ECIAI1_0063] | -
Alpha-amylase (periplasm) | 1,4-alpha-D-glucan → Maltohexaose | periplasm | - | malS [ECIAI1_3738] | -
Arbutin 6-phosphate glucohydrolase | Arbutin 6-phosphate + H2O → D-Glucose 6-phosphate + Hydroquinone | cytosol | 3.2.1.86 | bglA [ECIAI1_3020] | -
Cytidine hydrolase | Cytidine + H2O → Cytosine + D-Ribose | cytosol | 3.2.2.3, 3.2.2.8 | rihB [ECIAI1_2242] or rihA [ECIAI1_0635] or rihC [ECIAI1_0031] | -
2,3-diaminopropionate amonnia lyase | 2,3-diaminopropionate + H2O → 2 Ammonium + Pyruvate | cytosol | 4.3.1.15 | ygeX [ECIAI1_2991] | -
N-acetylmuramate 6-phosphate hydrolase | N-acetylmuramate 6-phosphate + H2O → N-Acetyl-D-glucosamine 6-phosphate + D-Lactate | cytosol | 4.2.1.126 | yfeU [ECIAI1_2485] | -
2,3 dioxo-L-gulonate reductase | 2,3-Dioxo-L-gulonate + H+ + NADH → 3-Dehydro-L-gulonate + NAD+ | cytosol | 1.1.1.130 | yiaK [ECIAI1_3742] | -
3-keto-L-gulonate kinase | 3-Dehydro-L-gulonate + ATP C10H12N5O13P3 → 3-keto-L-gulonate-6-phosphate + ADP C10H12N5O10P2 + H+ | cytosol | 2.7.1.53 | lyxK [ECIAI1_3747] | -
Diacetylchitobiose-6-phosphate hydrolase | Diacetylchitobiose-6-phosphate + H2O → N-Acetyl-D-glucosamine 6-phosphate + N-Acetyl-D-glucosamine | cytosol | - | chbF [ECIAI1_1794] | -
D(-)-tartrate dehydratase | D-tartrate → H2O + Oxaloacetate | cytosol | 4.2.1.81 | fumA [ECIAI1_1663] | -
Dihydropteridine reductase | 6,7-Dihydropteridine + 3 H+ + NADPH → NADP+ + 5,6,7,8-tetrahydropteridine | cytosol | 1.5.1.34 | nfnB [ECIAI1_0559] | - Closed in the default model.
Dihydropteridine reductase (NADH) | 6,7-Dihydropteridine + 3 H+ + NADH → NAD+ + 5,6,7,8-tetrahydropteridine | cytosol | 1.5.1.34 | nfnB [ECIAI1_0559] | - Closed in the default model.
2,5-diketo-D-gluconate reductase | 2,5-diketo-D-gluconate + H+ + NADPH → 2-Dehydro-L-gulonate + NADP+ | cytosol | - | dkgB [ECIAI1_0215] or dkgA [ECIAI1_3161] | -
2-Dehydro-L-gulonate reductase to gluconate (NADH) | 2-Dehydro-L-gulonate + H+ + NADH → D-Gluconate + NAD+ | cytosol | - | tiaE [ECIAI1_3718] | -
Gluconokinase | ATP C10H12N5O13P3 + D-Gluconate → 6-Phospho-D-gluconate + ADP C10H12N5O10P2 + H+ | cytosol | 2.7.1.12 | gntK [ECIAI1_3582] | -
2-Dehydro-L-gulonate reductase to gluconate (NADPH) | 2-Dehydro-L-gulonate + H+ + NADPH → D-Gluconate + NADP+ | cytosol | - | tiaE [ECIAI1_3718] | -
2-dehydro-L-gulonate reductase (NADH) | 2-Dehydro-L-gulonate + H+ + NADH → L-Idonate + NAD+ | cytosol | - | tiaE [ECIAI1_3718] | -
2-dehydro-L-gulonate reductase (NADPH) | 2-Dehydro-L-gulonate + H+ + NADPH → L-Idonate + NADP+ | cytosol | - | tiaE [ECIAI1_3718] | -
2,5-diketo-D-gluconate reductase (NADH) | 2,5-diketo-D-gluconate + H+ + NADH → 5-Dehydro-D-gluconate + NAD+ | cytosol | - | tiaE [ECIAI1_3718] | -
2,5-diketo-D-gluconate reductase (NADPH) | 2,5-diketo-D-gluconate + H+ + NADPH → 5-Dehydro-D-gluconate + NADP+ | cytosol | 1.1.1.215 | tiaE [ECIAI1_3718] | -
Glycerol-2-phosphate phosphatase | Glycerol 2-phosphate + H2O → Glycerol + Phosphate | cytosol | 3.1.3.19 | suhB [ECIAI1_2585] | -
Glycerol 2-phosphate phosphatase (periplasmic) | Glycerol 2-phosphate + H2O → Glycerol + Phosphate | periplasm | 3.1.3.19 | aphA [ECIAI1_4287] | -
Galactarate dehydratase | D-Galactarate → 5-Dehydro-4-deoxy-D-glucarate + H2O | cytosol | 4.2.1.42 | garD [ECIAI1_3276] | -
5-dehydro-4-deoxyglucarate aldolase | 5-Dehydro-4-deoxy-D-glucarate → 2-Hydroxy-3-oxopropanoate + Pyruvate | cytosol | 4.1.2.20 | garL [ECIAI1_3274] | -
Hydroxypyruvate isomerase | Hydroxypyruvate ⇌ 2-Hydroxy-3-oxopropanoate | cytosol | 5.3.1.22 | hyi [ECIAI1_0511] | -
Tartronate semialdehyde reductase | 2-Hydroxy-3-oxopropanoate + H+ + NADH ⇌ (R)-Glycerate + NAD+ | cytosol | 1.1.1.60 | glxR [ECIAI1_0512] or garR [ECIAI1_3273] | -
L-galactonate oxidoreductase | L-Galactonate + NAD+ → H+ + NADH + D-Tagaturonate | cytosol | 1.1.1. | yjjN [ECIAI1_4580] | -
Glucuronate isomerase (D-galacturonate) | D-Galacturonate ⇌ D-Tagaturonate | cytosol | 5.3.1.12 | uxaC [ECIAI1_3238] | -
Tagaturonate reductase | D-Altronate + NAD+ ⇌ H+ + NADH + D-Tagaturonate | cytosol | 1.1.1.58 | uxaB [ECIAI1_1533] | -
Galactonate dehydratase | D-Galactonate → 2-Dehydro-3-deoxy-D-galactonate + H2O | cytosol | 4.2.1.140, 4.2.1.6 | dgoD [ECIAI1_3870] | -
2-dehydro-3-deoxygalactonokinase | 2-Dehydro-3-deoxy-D-galactonate + ATP C10H12N5O13P3 → 2-Dehydro-3-deoxy-D-galactonate 6-phosphate + ADP C10H12N5O10P2 + H+ | cytosol | 2.7.1.58, 2.7.1.178 | dgoK [ECIAI1_3872] | -
Aldose-1-epimerase | Beta D-Galactose → D-Galactose | periplasm | 5.1.3.3 | galM [ECIAI1_0724] | -
Glucarate dehydratase | D-Glucarate → 5-Dehydro-4-deoxy-D-glucarate + H2O | cytosol | 4.2.1.40 | gudX [ECIAI1_2896] or gudD [ECIAI1_2895] | -
Galactitol-1-phosphate dehydrogenase | Galactitol 1-phosphate + NAD+ ⇌ H+ + NADH + D-Tagatose 6-phosphate | cytosol | 1.1.1.251 | gatD [ECIAI1_2165] | -
Phosphofructokinase | ATP C10H12N5O13P3 + D-Tagatose 6-phosphate → ADP C10H12N5O10P2 + H+ + D-Tagatose 1,6-biphosphate | cytosol | 2.7.1.11, 2.7.1.144, 2.7.1.56 | pfkA [ECIAI1_4121] | -
Glucuronate isomerase (D-glucuronate) | D-Glucuronate ⇌ D-Fructuronate | cytosol | 5.3.1.12 | uxaC [ECIAI1_3238] | -
Mannonate oxidoreductase | D-Mannonate + NAD+ ⇌ D-Fructuronate + H+ + NADH | cytosol | 1.1.1.57 | uxuB [ECIAI1_4539] | -
Hydroxypyruvate reductase (NADH) | H+ + Hydroxypyruvate + NADH → (R)-Glycerate + NAD+ | cytosol | 1.1.1.26, 1.1.1.29, 1.1.1.81 | ycdW [ECIAI1_1067] or tiaE [ECIAI1_3718] | -
Hydroxypyruvate reductase (NADPH) | H+ + Hydroxypyruvate + NADPH → (R)-Glycerate + NADP+ | cytosol | 1.1.1.79, 1.1.1.81 | ycdW [ECIAI1_1067] or tiaE [ECIAI1_3718] | -
B-galactosidase | H2O + Lactose C12H22O11 → D-Galactose + D-Glucose | cytosol | 3.2.1.23, 3.2.1.108 | lacZ [ECIAI1_0345] | -
B-galactosidase | H2O + Lactose C12H22O11 → D-Galactose + D-Glucose | periplasm | 3.2.1.23, 3.2.1.108 | bglX [ECIAI1_2210] | -
L-fucose isomerase | L-Fucose ⇌ L-fuculose | cytosol | 5.3.1.3 | fucI [ECIAI1_2912] | -
L-fuculokinase | ATP C10H12N5O13P3 + L-fuculose → ADP C10H12N5O10P2 + L-Fuculose 1-phosphate + H+ | cytosol | 2.7.1.51 | fucK [ECIAI1_2913] | -
Lyxose isomerase | L-Lyxose → L-Xylulose | cytosol | 5.3.1.- | rhaA [ECIAI1_4108] | -
L-xylulokinase | ATP C10H12N5O13P3 + L-Xylulose → ADP C10H12N5O10P2 + H+ + L-Xylulose 5-phosphate | cytosol | 2.7.1.53 | araB [ECIAI1_0063] or lyxK [ECIAI1_3747] | -
Malate decarboxylating oxidoreductase (decarboxylating) | D-Malate + NAD+ → CO2 + NADH + Pyruvate | cytosol | 1.1.1.83 | yeaU [ECIAI1_1869] | -
D-mannonate hydrolyase | D-Mannonate → 2-Dehydro-3-deoxy-D-gluconate + H2O | cytosol | 4.2.1.8 | uxuA [ECIAI1_4538] | -
2-Oxobutanoate formate lyase | 2-Oxobutanoate + CoA → Formate + Propanoyl-CoA | cytosol | 2.3.1.54 | ((pflA [ECIAI1_0942] and tdcE [ECIAI1_3263]) and yfiD [ECIAI1_2696]) or (pflA [ECIAI1_0942] and tdcE [ECIAI1_3263]) | -
Formyl-CoA Transferase | Formyl-CoA(4-) + Oxalate ⇌ Formate + Oxalyl-CoA | cytosol | 2.8.3.16 | frc [ECIAI1_2439] | -
Oxalyl-CoA decarboxylase | H+ + Oxalyl-CoA → CO2 + Formyl-CoA(4-) | cytosol | 4.1.1.8 | oxc [ECIAI1_2438] | -
Ribose 1-phosphokinase | ATP C10H12N5O13P3 + Alpha-D-Ribose 1-phosphate → ADP C10H12N5O10P2 + H+ + D-Ribose 1,5-bisphosphate | cytosol | - | - | -
Ribose-1,5-bisphosphokinase | ATP C10H12N5O13P3 + D-Ribose 1,5-bisphosphate → ADP C10H12N5O10P2 + 5-Phospho-alpha-D-ribose 1-diphosphate | cytosol | 2.7.4.23 | phnN [ECIAI1_4324] | -
Ribose 5-phosphate phosphatase | H2O + Alpha-D-Ribose 5-phosphate → Phosphate + D-Ribose | periplasm | - | aphA [ECIAI1_4287] | -
L-rhamnose isomerase | L-Rhamnose ⇌ L-Rhamnulose | cytosol | 5.3.1.14 | rhaA [ECIAI1_4108] | -
Rhamnulokinase | ATP C10H12N5O13P3 + L-Rhamnulose → ADP C10H12N5O10P2 + H+ + L-Rhamnulose 1-phosphate | cytosol | 2.7.1.5 | rhaB [ECIAI1_4109] | -
Alpha,alpha-trehalase (periplasm) | H2O + Trehalose → 2 D-Glucose | periplasm | 3.2.1.28 | treA [ECIAI1_1216] | -
L(+)-tartrate dehydratase | L-tartrate → H2O + Oxaloacetate | cytosol | 4.2.1.32 | ttdA [ECIAI1_3209] and ttdB [ECIAI1_3210] | -
UDP-N-acetyl-D-galactosamine pyrophosphohydrolase (periplasm) | H2O + UDP-N-acetyl-D-galactosamine → N-Acetyl-D-galactosamine 1-phosphate + 2 H+ + UMP C9H11N2O9P | periplasm | 3.6.1.45 | ushA [ECIAI1_0483] | -
N-acetyl-D-galactosamine 1-phosphatase (periplasm) | N-Acetyl-D-galactosamine 1-phosphate + H2O → N-Acetyl-D-galactosamine + Phosphate | periplasm | 3.1.3.10 | - | -
UDP-N-acetyl-D-glucosamine pyrophosphohydrolase (periplasm) | H2O + UDP-N-acetyl-D-glucosamine → N-Acetyl-D-glucosamine 1-phosphate + 2 H+ + UMP C9H11N2O9P | periplasm | 3.6.1.45 | ushA [ECIAI1_0483] | -
N-acetyl-D-glucosamine 1-phosphatase (periplasm) | N-Acetyl-D-glucosamine 1-phosphate + H2O → N-Acetyl-D-glucosamine + Phosphate | periplasm | 3.1.3.10 | - | -
UDP-D-glucuronate pyrophosphohydrolase (periplasm) | H2O + UDP-D-glucuronate → D-Glucuronate 1-phosphate + 2 H+ + UMP C9H11N2O9P | periplasm | - | ushA [ECIAI1_0483] | -
Glucuronate 1-phosphate phosphatase (periplasm) | D-Glucuronate 1-phosphate + H2O → D-Glucuronate + Phosphate | periplasm | - | - | -
UDPgalactose pyrophosphohydrolase | H2O + UDPgalactose → Alpha-D-Galactose 1-phosphate + 2 H+ + UMP C9H11N2O9P | periplasm | 3.6.1.45 | ushA [ECIAI1_0483] | -
D-galactose 1-phosphatase | Alpha-D-Galactose 1-phosphate + H2O → D-Galactose + Phosphate | periplasm | 3.1.3.94 | agp [ECIAI1_1046] | -
UDPglucose pyrophosphohydrolase | H2O + UDPglucose → D-Glucose 1-phosphate + 2 H+ + UMP C9H11N2O9P | periplasm | 3.6.1.8, 3.6.1.45, 3.6.1.9 | ushA [ECIAI1_0483] | -
Uridine hydrolase | H2O + Uridine → D-Ribose + Uracil | cytosol | 3.2.2.3 | rihB [ECIAI1_2242] or rihA [ECIAI1_0635] or rihC [ECIAI1_0031] | -
Chitobiose-6-phosphate hydrolase | Chitobiose-6-phosphate + H2O → N-Acetyl-D-glucosamine 6-phosphate + N-Acetyl-D-glucosamine | cytosol | - | chbF [ECIAI1_1794] | - Closed in the default model.
Xylose isomerase | D-Xylose ⇌ D-Xylulose | cytosol | 5.3.1.5 | xylA [ECIAI1_3730] | -
Xylulokinase | ATP C10H12N5O13P3 + D-Xylulose → ADP C10H12N5O10P2 + H+ + D-Xylulose 5-phosphate | cytosol | 2.7.1.17 | araB [ECIAI1_0063] or xylB [ECIAI1_3729] | -
D Tagatose 1 phosphate kinase | ATP C10H12N5O13P3 + D-Tagatose-1-phosphate → ADP C10H12N5O10P2 + H+ + D-Tagatose 1,6-biphosphate | cytosol | - | pfkB [ECIAI1_1781] | -
Cellobiose hydrolase | Cellobiose 6 phosphate C12H21O14P → D-Glucose 6-phosphate + D-Glucose | cytosol | 3.2.1.86 | ECIAI1_1546 | -
Cellobiose hydrolase | Cellobiose → 2 D-Glucose | cytosol | 3.2.1.21, 3.2.1.74 | ECIAI1_1546 | -
L-fucose isomerase | D Arabinose C5H10O5 ⇌ D-Ribulose | cytosol | 5.3.1.3 | fucI [ECIAI1_2912] | -
Galactosamine-6-phosphate isomerase | N Acetyl D galactosamine 6 phosphate C8H16NO9P → D-Tagatose 6-phosphate | cytosol | - | agaI [ECIAI1_3291] | -
Salicin hydrolase | H2O + Salicin C13H18O7 → 2-(Hydroxymethyl)phenol + D-Glucose | cytosol | 3.2.1.21 | ECIAI1_1546 | -
2,3-dihydroxycinnamate dehydrogenase | Cis-3-(3-carboxyethenyl)-3,5-cyclohexadiene-1,2-diol + NAD+ → 2,3-dihydroxicinnamic acid + H+ + NADH | cytosol | 1.3.1.87 | hcaB [ECIAI1_2593] | -
2,3-dihydroxycinnamate 1,2-dioxygenase | 2,3-dihydroxicinnamic acid + O2 → H+ + 2-hydroxy-6-ketononatrienedioate | cytosol | 1.13.11.16 | mhpB [ECIAI1_0349] | -
2-hydroxy-6-ketononotrienedioate hydrolase | H2O + 2-hydroxy-6-ketononatrienedioate → Fumarate + H+ + 2-Oxopent-4-enoate | cytosol | 3.7.1.14 | mhpC [ECIAI1_0350] | -
2-oxopent-4-enoate hydratase | H2O + 2-Oxopent-4-enoate → 4-Hydroxy-2-oxopentanoate | cytosol | 4.2.1.80 | mhpD [ECIAI1_0351] | -
4-hydroxy-2-oxopentanoate aldolase | 4-Hydroxy-2-oxopentanoate → Acetaldehyde + Pyruvate | cytosol | 4.1.3.39, 4.1.2.n4 | mhpE [ECIAI1_0353] | -
2,3-dihydroxyphenylpropionate dehydrogenase | Cis-3-(3-carboxyethyl)-3,5-cyclohexadiene-1,2-diol + NAD+ → 3-(2,3-Dihydroxyphenyl)propanoate + H+ + NADH | cytosol | 1.3.1.87 | hcaB [ECIAI1_2593] | -
2,3-dihydroxypheylpropionate 1,2-dioxygenase | 3-(2,3-Dihydroxyphenyl)propanoate + O2 → H+ + 2-Hydroxy-6-oxonona-2,4-diene-1,9-dioate | cytosol | 1.13.11.16 | mhpB [ECIAI1_0349] | -
2-hydroxy-6-ketonona-2,4-dienedioic acid hydrolase | H2O + 2-Hydroxy-6-oxonona-2,4-diene-1,9-dioate → H+ + 2-Oxopent-4-enoate + Succinate | cytosol | 3.7.1.14 | mhpC [ECIAI1_0350] | -
Fructoselysine 3-epimerase | Psicoselysine ⇌ Fructoselysine | cytosol | - | frlC [ECIAI1_3511] | -
Fructoselysine Kinase | ATP C10H12N5O13P3 + Fructoselysine → ADP C10H12N5O10P2 + Fructoselysine Phosphate + H+ | cytosol | - | frlD [ECIAI1_3512] | -
2-O-alpha-mannosyl-6-phosphate-D-glycerate hydrolase | H2O + 2(alpha-D-Mannosyl-6-phosphate)-D-glycerate → (R)-Glycerate + D-Mannose 6-phosphate | cytosol | 3.2.1.170 | mngB [ECIAI1_0705] | -
2hh24dd hydratase | 2-Hydroxyhepta-2-4-dienedioate + H2O ⇌ 2,4-Dihydroxyhept-2-enedioate | cytosol | - | hpaH [ECIAI1_4571] | -
2,4-dihydroxyhept-2-ene-1,7-dioic acid aldolase | 2,4-Dihydroxyhept-2-enedioate → Pyruvate + Succinic semialdehyde | cytosol | 4.1.2.52 | hpaI [ECIAI1_4570] and rhmA | -
Phytase (periplasm) | 6 H2O + Myo-Inositol hexakisphosphate → Myo-Inositol + 6 Phosphate | periplasm | - | appA [ECIAI1_1021] | -
2hh24dd hydratase | 2-Hydroxyhepta-2-4-dienedioate + H2O → 2,4-Dihydroxyhept-2-enedioate | cytosol | - | hpaH [ECIAI1_4571] | -
3-hydroxycinnamate hydroxylase | 3-hydroxycinnamic acid + H+ + NADH + O2 → 2,3-dihydroxicinnamic acid + H2O + NAD+ | cytosol | 1.14.13.127 | mhpA [ECIAI1_0348] | -
3-(3-hydroxy-phenyl)propionate hydroxylase | 3-(3-hydroxy-phenyl)propionate + H+ + NADH + O2 → 3-(2,3-Dihydroxyphenyl)propanoate + H2O + NAD+ | cytosol | 1.14.13.127 | mhpA [ECIAI1_0348] | -
Aldehyde dehydrogenase (phenylacetaldehyde, NAD) | H2O + NAD+ + Phenylacetaldehyde ⇌ 2 H+ + NADH + Phenylacetic acid | cytosol | 1.2.1.5, 1.2.1.39 | feaB [ECIAI1_1385] | -
Phenylacetate-CoA ligase | ATP C10H12N5O13P3 + CoA + Phenylacetic acid → AMP C10H12N5O7P + Phenylacetyl-CoA + Diphosphate | cytosol | 6.2.1.30 | paaK [ECIAI1_1398] | -
Ring 1,2-phenylacetyl-CoA epoxidase (NADPH) | H+ + NADPH + O2 + Phenylacetyl-CoA → H2O + NADP+ + Ring 1,2-epoxyphenylacetyl-CoA | cytosol | - | paaA [ECIAI1_1388] and paaB [ECIAI1_1389] and paaC [ECIAI1_1390] and paaD [ECIAI1_1391] and paaJ [ECIAI1_1392] | -
Ring 1,2-epoxyphenylacetyl-CoA isomerase (oxepin-CoA forming) | Ring 1,2-epoxyphenylacetyl-CoA ⇌ 2-oxepin-2(3H)-ylideneacetyl-CoA | cytosol | - | paaG [ECIAI1_1394] | -
Oxepin-CoA hydrolase/ 3-oxo-5,6-dehydrosuberyl-CoA semialdehyde dehydrogenase (NADP+) | 2-oxepin-2(3H)-ylideneacetyl-CoA + 2 H2O + NADP+ → 3-oxo-5,6-dehydrosuberyl-CoA + 2 H+ + NADPH | cytosol | - | maoC [ECIAI1_1387] | -
3-oxo-5,6-dehydrosuberyl-CoA thiolase | 3-oxo-5,6-dehydrosuberyl-CoA + CoA → 2,3-dehydroadipyl-CoA + Acetyl-CoA | cytosol | 2.3.1.223 | paaG [ECIAI1_1394] and paaE [ECIAI1_1397] | -
2,3-dehydroadipyl-CoA hydratase | 2,3-dehydroadipyl-CoA + H2O ⇌ (3S)-3-Hydroxyadipyl-CoA | cytosol | 4.2.1.17 | paaF [ECIAI1_1393] | -
3-hydroxyadipyl-CoA dehydrogenase (NAD+) | (3S)-3-Hydroxyadipyl-CoA + NAD+ ⇌ H+ + NADH + 3-Oxoadipyl-CoA | cytosol | 1.1.1.35, 1.1.1.157 | paaH [ECIAI1_1395] | -
Gamma-glutamyl-gamma aminobutyric acid dehydrogenase | Gamma-glutamyl-gamma-butyraldehyde + H2O + NADP+ ⇌ Gamma-glutamyl-gamma aminobutyric acid + 2 H+ + NADPH | cytosol | 1.2.1.- | puuC [ECIAI1_1325] | -
Gamma-glutamyl-gamma-aminobutyric acid hydrolase | Gamma-glutamyl-gamma aminobutyric acid + H2O → 4-Aminobutanoate + L-Glutamate | cytosol | 3.5.1.94 | puuD [ECIAI1_1323] | -
Gamma glutamyl putrescine synthase | ATP C10H12N5O13P3 + L-Glutamate + Putrescine → ADP C10H12N5O10P2 + Gamma-glutamyl-putrescine + H+ + Phosphate | cytosol | 6.3.1.11 | puuA [ECIAI1_1322] | -
Gamma glutamyl putrescine oxidase | Gamma-glutamyl-putrescine + H2O + O2 → Gamma-glutamyl-gamma-butyraldehyde + Hydrogen peroxide + Ammonium | cytosol | - | puuB [ECIAI1_1326] | -